Relations of Homo sapiens SRP9P1 in Comparative Toxicogenomics Database, through Pathway Commons

SRP9P1 is affected by isobutanol [PMID 29432896]; methylparaben [PMID 31745603].